One subsystem of iEC1364_W, a genome-scale metabolic model of Escherichia coli W: 1 reaction and 1 gene.
The model file names no subsystems; reactions are grouped by the subsystem or pathway that their identifiers have in BiGG, VMH, KEGG or MetaCyc, so a group may be only a fragment of its pathway.

1. 3 4 dihydroxyphenylacetate 2 3 dioxygenase, EC 1.13.11.15
   3-4-Dihydroxyphenylacetate + O2 -> 2-Hydroxy-5-carboxymethylmuconate-Semialdehyde + H+  (cytosol)
   Genes: hpaD [ECW_m4711]

Subsystem: 4 hydroxyphenylacetate catabolism